Caption: Schematic showing the proposed mechanism of DP9 in the BxPC-3 cell targeting the Gal-3/EGFR/AKT/FOXO3 signaling pathway. The blue symbol with a P in the circle denotes phosphorylation
Paper: Novel Sulfated Oligosaccharide DP9 from Marine Algae, Gracilaria lemaneiformis: A Potent Galectin-3 Inhibitor for Pancreatic Cancer Therapy. Pingting Liu, et al. Mar Drugs. 2025 Nov;23(11). PMC12653795, F9
Pathway figure: Schematic showing the proposed mechanism of DP9 in the BxPC-3 cell targeting the Gal-3/EGFR/AKT/FOXO3 signaling pathway
